MNXR154158: reaction in the MetaNetX namespace

Reaction: alpha-D-galactose 6-phosphate + ADP = D-Galactose + H(+) + ATP
Mass and charge balanced.
Compounds:
- alpha-D-galactose 6-phosphate (MNXM1103987; chebi:47944), C6H13O9P, charge 0, SMILES O=P(O)(O)OC[C@H]1O[C@H](O)[C@H](O)[C@@H](O)[C@H]1O
- ADP (MNXM40333; chebi:456216), C10H12N5O10P2, charge -3, SMILES NC1=NC=NC2=C1N=CN2[C@@H]1O[C@H](COP(=O)([O-])OP(=O)([O-])[O-])[C@@H](O)[C@H]1O
- D-Galactose (MNXM1364488; biggM:gal), C6H12O6, charge 0, SMILES OC[C@H]1O[C@H](O)[C@H](O)[C@@H](O)[C@H]1O
- H(+) (MNXM1; mnx:PROTON), H, charge 1, SMILES [H+]
- ATP (MNXM3; chebi:30616), C10H12N5O13P3, charge -4, SMILES NC1=NC=NC2=C1N=CN2[C@@H]1O[C@H](COP(=O)([O-])OP(=O)([O-])OP(=O)([O-])[O-])[C@@H](O)[C@H]1O

The same reaction in each source database:
- BiGG A6PAG: ADP C10H12N5O10P2 + H+ + D-Galactose 6-phosphate = ATP C10H12N5O13P3 + D-Galactose
